Caption: The astounding assortment of MIAs found in some prominent medicinal plants. MIAs are mainly derived from a single common intermediate, strictosidine, which is the product of the condensation reaction between tryptamine (derived from the decarboxylation of tryptophan by TDC) and secologanin (derived from the iridoid pathway). TDC: tryptophan decarboxylase, STR: strictosidine synthase.
Paper: Computational biotechnology guides elucidation of the biosynthesis of the plant anticancer drug camptothecin. Emily Amor Stander, et al. Comput Struct Biotechnol J. 2021;19:3659-3663. PMC8254074, F1
Pathway figure: Computational biotechnology guides elucidation of the biosynthesis of the plant anticancer drug camptothecin
